Organism: Bos taurus
Type: enzyme
General function: Replication, recombination and repair

Associated metabolites
trans-Aconitic acid

Protein: FANCM protein (gene FANCM, UniProt A6QPF2, BMDBP01739)